# hsa-miR-146a-5p

Organism: Homo sapiens
Source: miRTarBase
Content: experimentally tested microRNA to target interactions; genes are those of the organism named

Repressed targets with strong evidence (76):
- SOS1 (SOS Ras/Rac guanine nucleotide exchange factor 1): Western blot, Luciferase reporter assay (site GGCCCACAUGA---CAGUUU, ACGCCUUUCUAGUUCUGG); PMID 25469565
- LFNG (LFNG O-fucosylpeptide 3-beta-N-acetylglucosaminyltransferase): Luciferase reporter assay, qRT-PCR, Western blot; PMID 27311960
- NFAT5 (nuclear factor of activated T cells 5): Luciferase reporter assay; PMID 25515214
- MIF (macrophage migration inhibitory factor): Luciferase reporter assay, qRT-PCR, Western blot; PMID 27569893
- MT-CO2 (mitochondrially encoded cytochrome c oxidase II): Luciferase reporter assay, qRT-PCR (site AATGATATCTAAGTAGTTCTCA); Luciferase reporter assay, qRT-PCR, Western blot (site UCAAGAG, AGTTCTCA); PMID 25047043, 25767384
- TGFB1 (transforming growth factor beta 1): ELISA, Luciferase reporter assay, qRT-PCR, Western blot; PMID 28337286
- RHOA (ras homolog family member A): Luciferase reporter assay; PMID 27175941
- UHRF1 (ubiquitin like with PHD and ring finger domains 1): Immunohistochemistry, Luciferase reporter assay, Microarray, Western blot (site AUGUUUCUGGUGUCAAGUUCUCA, AUGUUUCUGGUGUCAUCAAGAGU); Other, Immunohistochemistry, Luciferase reporter assay, Microarray, Western blot; PMID 23982143, 19944095
- TXNIP (thioredoxin interacting protein): Luciferase reporter assay, Western blotting, qRT-PCR, Immunohistochemistry (IHC), Immunofluorescence, In situ hybridization (site AGCCUAUUGCACUGUGUUCUC); PMID 38180639
- FANCM (FA complementation group M): Immunofluorescence, Luciferase reporter assay, qRT-PCR, Western blot; PMID 27351285
- MALAT1 (metastasis associated lung adenocarcinoma transcript 1): Luciferase reporter assay, Western blotting, Immunoprecipitaion (IP), qRT-PCR, Flow cytometry; PMID 33030583
- L1CAM (L1 cell adhesion molecule): Luciferase reporter assay (site UACCUUAAGUCAAGAG); PMID 22711166
- IRAK2 (interleukin 1 receptor associated kinase 2): qRT-PCR, Western blot; qRT-PCR, Western blot, Other; PMID 20124483, 25889446, 31739406, 19596990
- WASF2 (WASP family member 2): Luciferase reporter assay (site GUUUCGAUGUGCUAUGUUCUCAU, GUUUCGAUGUGCUAUGAUAUAAU); Immunohistochemistry, qRT-PCR, Western blot; PMID 23435376, 28387985
- CCNA2 (cyclin A2): Microarray, qRT-PCR, Western blot; Microarray, qRT-PCR, Western blot, Other; PMID 19944095, 20110513
- CXCL8 (C-X-C motif chemokine ligand 8): Western blot, Northern blot; Western blot, Northern blot, Microarray, Other; PMID 18504431, 19596990, 20124483
- NOS1 (nitric oxide synthase 1): Luciferase reporter assay, qRT-PCR; PMID 28218896
- SLPI (secretory leukocyte peptidase inhibitor): Western blot;qRT-PCR; PMID 20110513
- FAS (Fas cell surface death receptor): Luciferase reporter assay, Western blot (site cuUCCAUUGAUGGACAGUUCUUu); Luciferase reporter assay (site UUCCAUUUAUGGAGGAUUUUUU, UUUCUACAGUUUAAGAUUCUCC); Luciferase reporter assay, Western blot, Other, qrt-pcr; PMID 20656888, 23645835, 32210951
- CNOT6L (CCR4-NOT transcription complex subunit 6 like): Luciferase reporter assay (site AGUUCUCA, AGAACUCA); PMID 23591815
- TRAF6 (TNF receptor associated factor 6): Western blot, Northern blot; Luciferase reporter assay, Western blot; qRT-PCR, flow, Luciferase reporter assay, Western blot; Immunoprecipitaion, Western blot, Communoprecipitaion; qRT-PCR, Western blot, Immunofluorescence; Luciferase reporter assay, Microarray, Northern blot, qRT-PCR (site UGCUCUAGAAAGUUGAGUUCUCA, UGCUCUAGAAAGUUGAGAAGACA); ELISA, Luciferase reporter assay, Northern blot, qRT-PCR, Western blot (site UGCUCUAGAAAGUUGAGUUCUCA, UCCUUGGAAAACUUAAGUUCUCA); qRT-PCR, Western blot; Luciferase reporter assay (site UGCUCUAGAAAGUUGAGUUCUCA); Western blot; Luciferase reporter assay; ELISA, Northern blot, Western blot; Immunohistochemistry, Luciferase reporter assay, qRT-PCR, Western blot (site AAUAUCGUGGAAUCUAGUUCUCAGGG, AAUAUCGGGG); Western blot, Northern blot, Luciferase reporter assay, qRT-PCR, flow, Immunoprecipitaion, Communoprecipitaion, Immunofluorescence, Microarray, ELISA, Other, Next Generation Sequencing (NGS), pSILAC; Western blot, Northern blot, Luciferase reporter assay, qRT-PCR, flow, Immunoprecipitaion, Communoprecipitaion, Immunofluorescence, Microarray, ELISA, Other, Next Generation Sequencing (NGS), pSILAC (site UGCUCUAGAAAGUUGAGUUCUCA); Luciferase reporter assay, Western blotting, qRT-PCR, Immunohistochemistry (IHC), Immunofluorescence; Luciferase reporter assay, Western blotting, qRT-PCR (site ACUGCUCUGGUGUUGAGUUCUCA); Luciferase reporter assay, Western blotting, qRT-PCR (site AAAGUUGAGUUCUCA); Luciferase reporter assay, Western blotting, qRT-PCR (site GCUCUAGAAAGUUGAGUUCUCA); PMID 18504431, 20061417, 20375304, 19898489, 19918258, 16885212, 20542134, 21178010, 22593544, 20110513, 24107356, 23685241 and 12 more
- CXCR4 (C-X-C motif chemokine receptor 4): qRT-PCR, Luciferase reporter assay, Western blot (site GACCAATATTGTACAGTTTTTA, AGGACCTGTGGCCAAGTTCTTA); Luciferase reporter assay, qRT-PCR, Western blot; Western blotting, qRT-PCR (site AATGCTGGTTTTTCAGTTTTCA); PMID 18568019, 26082201, 37095967
- IRAK1 (interleukin 1 receptor associated kinase 1): Western blot, Northern blot; Luciferase reporter assay, Western blot; qRT-PCR, Western blot, Immunofluorescence; Luciferase reporter assay, Microarray, Northern blot, qRT-PCR (site CCCCCAAAUCCGGAAGUCAAAGUUCUCA, UUCUCAUGGUCAGAAGUUCUCA); ELISA, Luciferase reporter assay, Northern blot, qRT-PCR, Western blot (site AAAUCCGGAAGUCAAAGUUCUCA, GUUCUCAUGGUCAGAAGUUCUCA); qRT-PCR, Western blot; Luciferase reporter assay (site AAAUCCGGAAGUCAAAGUUCUCA); Western blot; Luciferase reporter assay, qRT-PCR, Western blot; In situ hybridization, Luciferase reporter assay, qRT-PCR, Western blot (site CCCCAAAUCCGGAAGUCAAAGUUCUCA, 5'CCCCAAAUCCGGAAGUCAAAGaagaCA3'); QRTPCR, Western blot; Luciferase reporter assay; Microarray, Western blot; ELISA, Immunohistochemistry, qRT-PCR, Western blot; ELISA, EMSA, Microarray, qRT-PCR, Western blot; Western blot, Northern blot, Luciferase reporter assay, qRT-PCR, Immunofluorescence, Microarray, ELISA, Other, In situ hybridization, QRTPCR, Immunohistochemistry, chip-seq; Luciferase reporter assay, Western blotting, qRT-PCR, Immunohistochemistry (IHC), Immunofluorescence; Luciferase reporter assay, Western blotting, qRT-PCR (site AGACUCAGAUGUCAAAGUUCUCA); Luciferase reporter assay (site AAGUCAAAGUUCUCA); PMID 18504431, 20061417, 19918258, 16885212, 20542134, 21178010, 21632853, 22593544, 20110513, 23680172, 22992343, 23018031 and 17 more
- RHPN2 (rhophilin Rho GTPase binding protein 2): Luciferase reporter assay, Western blotting, qRT-PCR, Flow cytometry (site UAUCUAUCUAUCUGUUCUCA); PMID 33877886
- IL12RB1 (interleukin 12 receptor subunit beta 1): Luciferase reporter assay, Western blotting, qRT-PCR, Immunohistochemistry (IHC), Flow cytometry (site AUUUUUUGAGCUGGUUCUCAG); PMID 35819446
- BCLAF1 (BCL2 associated transcription factor 1): Luciferase reporter assay, qRT-PCR, Western blot (site AUUACAUGUUUAGAGUUCUCA, AUUACAUGUUUAGUCAAGAGA); PMID 27449900
- FAF1 (Fas associated factor 1): GFP reporter assay, qRT-PCR; PMID 20459811
- BRCA1 (BRCA1 DNA repair associated): Luciferase reporter assay (site CAGUUCUCA); Microarray, qRT-PCR, Western blot; ChIP-seq, Luciferase reporter assay; PMID 18660546, 19944095, 23671131
- SIKE1 (suppressor of IKBKE 1): Luciferase reporter assay, qRT-PCR, Microarray (site tATTGGCTGTCCACAGTTCTCA, AAACTAT-GTTTTCAGTTCTTt); PMID 23963696
- BRCA2 (BRCA2 DNA repair associated): Luciferase reporter assay (site UAGUUCUC); PMID 18660546
- CFH (complement factor H): Western blot (site AACTTTAGTATTAAATCAGTTCTCA); Western blot (site UUUAGUAUUAAAUCAGUUCUCA); Western blot, Other; PMID 19540598, 18801740, 19944095
- NUMB (NUMB endocytic adaptor protein): qRT-PCR, Western blot; Luciferase reporter assay; PMID 24302991, 24092752
- SMAD2 (SMAD family member 2): qRT-PCR, Western blot (site AGGGGAGGCUGUUGGAGUUCUCA); PMID 24892945
- ERBB4 (erb-b2 receptor tyrosine kinase 4): Luciferase reporter assay, Microarray, Western blot; Luciferase reporter assay, Northern blot (site CCCAUGAAGAUCAAUUCUCUG); PMID 20864407, 23619365
- SOX2 (SRY-box transcription factor 2): Luciferase reporter assay, qRT-PCR, Western blot (site CCATGGGTTCGGTGGTCAAGTC, CGATCGGTTCGGTGGTCAAGTC); PMID 26159827
- MTA2 (metastasis associated 1 family member 2): qRT-PCR, Western blot; PMID 20124483
- CD80 (CD80 molecule): Immunohistochemistry, Luciferase reporter assay, qRT-PCR, Western blot (site AGUUCUCA); PMID 26505653
- COPS8 (COP9 signalosome subunit 8): In situ hybridization, Luciferase reporter assay, qRT-PCR, Western blot (site GUUGUUGAAACAGUUCUCA, 5'GUUGUUGAAACAGaagaCA3'); PMID 22992343
- IS2 (Scoliosis, idiopathic 2): Luciferase reporter assay, Microarray, qRT-PCR, Western blot; PMID 26238771
- TLR4 (toll like receptor 4): ELISA, Luciferase reporter assay, Microarray, qRT-PCR, Western blot (site AAAAGACAACAAAAUUCAGUUGUCAAAACU, AAAAGACAACAAAAUUCACAAGAGAAAACU); ELISA, Luciferase reporter assay, Microarray, qRT-PCR, Western blot; PMID 21329689, 31739406
- ROCK1 (Rho associated coiled-coil containing protein kinase 1): flow, Western blot, Northern blot, Luciferase reporter assay; Luciferase reporter assay, qRT-PCR, Western blot (site UUUACUGCAAUGU--GUU--UUCTCA); Immunofluorescence, Luciferase reporter assay, qRT-PCR, Western blot (site TCGTGATAGAACAGAGTTTTCC, TCGGCGGCCGCTATCTTTTAAAAATACACTTT); PMID 18174313, 26306811, 27221467
- LAMC2 (laminin subunit gamma 2): In situ hybridization, Weastern blot, Luciferase reporter assay/qRT-PCR (site aaCCCAGGGUGUGAACAUGUUCUCc); PMID 25214035
- PA2G4 (proliferation-associated 2G4): Microarray, qRT-PCR, Western blot; Microarray, qRT-PCR, Western blot, Other; PMID 19944095, 18174313
- CCND2 (cyclin D2): Luciferase reporter assay, qRT-PCR, Western blot; PMID 27494902
- STAT1 (signal transducer and activator of transcription 1): Luciferase reporter assay, qRT-PCR, Western blot; Luciferase reporter assay; qRT-PCR, Western blot; PMID 23890093, 23698745, 25889446
- RNF11 (ring finger protein 11): Luciferase reporter assay (site uuggguaccuuaagucaagagu); PMID 23345523
- FADD (Fas associated via death domain): Luciferase reporter assay; PMID 19965651
- CD40LG (CD40 ligand): ELISA, Luciferase reporter assay, qRT-PCR, Western blot; PMID 21236257
- CARD10 (caspase recruitment domain family member 10): In situ hybridization, Luciferase reporter assay, qRT-PCR, Western blot (site UGCGCAGGUUUGCACACUCAAGUUCUCA, UGCGCAGGUUUGCACACUCAAGaagaCA); Luciferase reporter assay, QRTPCR, Western blot (site CUCGCC-CUGGAGUCUGUUCUCAC); PMID 22992343, 24985472
- TLR2 (toll like receptor 2): qRT-PCR, flow, Luciferase reporter assay, Western blot, qRT-PCR;Other; PMID 20375304
- NOTCH2 (notch receptor 2): Luciferase reporter assay, Western blot (site TTTGGTTTGAATGACAGTTCTCA); Luciferase reporter assay (site UUACUUUGGUAUGGUUCUCAG, UUACUUUGGUAUGCAAGAGUG); Luciferase reporter assay, qRT-PCR, Western blot (site TTTTGGTTTGAATGACAGTTCTCA, TTTTGGTTTGAATGAGTCAAGAGU); PMID 27832663, 28278511, 26165719
- PTGS2 (prostaglandin-endoperoxide synthase 2): Flow, Luciferase reporter assay, qRT-PCR, Western blot; PMID 22699322
- CCND1 (cyclin D1): Luciferase reporter assay, qRT-PCR, Western blot; PMID 27494902
- HOXD10 (homeobox D10): Immunohistochemistry, qRT-PCR, Western blot; PMID 25010866
- CCL5 (C-C motif chemokine ligand 5): Luciferase reporter assay (site UCGGCUUACCAUUAAAGUUCUCA); PMID 24996260
- DUSP1 (dual specificity phosphatase 1): qRT-PCR, Western blot; PMID 23825193
- NFKB1 (nuclear factor kappa B subunit 1): Luciferase reporter assay; qRT-PCR, Western blot; Luciferase reporter assay, qRT-PCR, Western blot, Flow; ELISA, Immunoblot, Luciferase reporter assay, qRT-PCR, Western blot; Luciferase reporter assay, qRT-PCR, Western blot, Microarray, Other, Flow; PMID 18504431, 20124483, 23706078, 25052989, 31739406
- CXCL12 (C-X-C motif chemokine ligand 12): Luciferase reporter assay, qRT-PCR, Microarray (site tACCAGTATAATTGAGTTTTCA); PMID 23963696
- PTGES2 (prostaglandin E synthase 2): Luciferase reporter assay (site CAGUUCUC); PMID 23589616
- CPM (carboxypeptidase M): Luciferase reporter assay, Western blot (site TAGTTCTCAGAAGAAGGGAGA, AAGTTCTCCACTATGAGAGTTAC); PMID 28186967
- HNRNPD (heterogeneous nuclear ribonucleoprotein D): Immunocytochemistry (ICC), Luciferase reporter assay, qRT-PCR, Western blotting (site GAAGUUUAAUUCUGAGUUCUCAUUA); PMID 32452829
- SMAD4 (SMAD family member 4): Immunohistochemistry, Luciferase reporter assay, Microarray, qRT-PCR, Western blot (site UUUUAAAGGCAGAGAAGUUCUCA, UUUUAAAGGCAGAGAACAAGAGA); Luciferase reporter assay, qRT-PCR, Western blot (site UUUUAAAGGCAGAGAAGUUCUCA); Luciferase reporter assay, qRT-PCR, Western blot (site 5'UUUUAAAGGCAGAGAAGUUCUCA3'); Luciferase reporter assay, Western blot, qRT-PCR (site uuuuaaaggcagagaaAGUUCUCA); Immunohistochemistry, Luciferase reporter assay, Microarray, qRT-PCR, Western blot (site UUUUAAAGGCAGAGAAGUUCUCA, UUUUAAAGGCAGAGAAcaagagA); Luciferase reporter assay (site UUUUAAAGGCAGAGAAGUUCUCA); PMID 22507670, 21968601, 22020746, 24939082, 23832538, 27438138
- RAC1 (Rac family small GTPase 1): In situ hybridization, Western blot, Luciferase reporter assay, qRT-PCR (site uugcucuccuAUGUAGUUCUCa); In situ hybridization, Western blot, Luciferase reporter assay, qRT-PCR; PMID 25214035, 31960423
- SMN1 (survival of motor neuron 1, telomeric): Luciferase reporter assay, qRT-PCR, Western blot, Caspase-Glo® 3/7 assay, Cell proliferation assay; PMID 22020746
- LRP2 (LDL receptor related protein 2): Luciferase reporter assay, qRT-PCR, Western blot; PMID 27241555
- PLAUR (plasminogen activator, urokinase receptor): Luciferase reporter assay, qRT-PCR, Western blot; PMID 26082201
- RHO (rhodopsin): Luciferase reporter assay; PMID 25515214
- ELAVL1 (ELAV like RNA binding protein 1): Immunoprecipitation, Luciferase reporter assay, QRTPCR, Western blot (site AAGAYYAACCCYCAAAGUUCUCU); Immunoprecipitation, Luciferase reporter assay, QRTPCR, Western blot, rna-seq (site UUGGGUACCUUAAGUCAAGAGU); PMID 23733368, 31425002
- IL6 (interleukin 6): Microarray, Luciferase reporter assay, ; PMID 25265569
- EGFR (epidermal growth factor receptor): qRT-PCR, Western blot; Luciferase reporter assay, Western blot; Luciferase reporter assay, qRT-PCR, Western blot; Western blot; Western blot, qRT-PCR; Luciferase reporter assay, QRTPCR, Western blot; Immunohistochemistry, Luciferase reporter assay, qRT-PCR, Western blot; qRT-PCR, Western blot, Luciferase reporter assay, Other, QRTPCR, Immunohistochemistry (site TGCTTCCCAAAATAGTTCTCACTT); PMID 20124483, 21632853, 22161865, 19190326, 23555954, 24839931, 27818285, 33317606
- RARB (retinoic acid receptor beta): Luciferase reporter assay, qRT-PCR, Western blot (site U-AGUUCUC); Immunohistochemistry (IHC), Luciferase reporter assay, qRT-PCR, Western blotting (site AAGUGUCAGUUUCUUAGUUCUCA); PMID 27011326, 34238300
- PRKCE (protein kinase C epsilon): Luciferase reporter assay (site CUAAUGAUGACAUUCAGUUCUCU, CUAAUGAUGACAUUCGCACGAUU); qRT-PCR, Luciferase reporter assay, Western blot (site GUUCUC, AGUUCUC); PMID 23457043, 25308712
- CASP7 (caspase 7): Luciferase reporter assay, qRT-PCR, Western blot (site UUUUCAUGCAAAAGUUCUCA, UUUUCAUGCAAAUCAAGAGU); PMID 27449900
- ICAM1 (intercellular adhesion molecule 1): QRTPCR, Western blot; PMID 24867582
- TIGAR (TP53 induced glycolysis regulatory phosphatase): ELISA, Luciferase reporter assay, qRT-PCR, Western blotting (site AAAGAUAAAAGUAGAGUUCUCU); PMID 33935653
- NOTCH1 (notch receptor 1): Luciferase reporter assay, qRT-PCR, Western blot; PMID 26165719

Tested and not found to be a functional target (3):
- KIF22 (kinesin family member 22): Western blot; PMID 19944095
- CDKN3 (cyclin dependent kinase inhibitor 3): Western blot; PMID 19944095
- CDKN1A (cyclin dependent kinase inhibitor 1A): Luciferase reporter assay; PMID 20101223

Weak evidence from CLASH, PMID 23622248 (1):
- MSC (musculin)

Weak evidence from HITS-CLIP, PMID 19536157 (3):
CYBRD1, DGCR6L, MYLK

Weak evidence from HITS-CLIP, PMID 23313552 (9):
- MRPL10 (mitochondrial ribosomal protein L10)
- UMPS (uridine monophosphate synthetase)
- CDC73 (cell division cycle 73)
- RGS9BP (regulator of G protein signaling 9 binding protein)
- MRPS30 (mitochondrial ribosomal protein S30)
- PACS2 (phosphofurin acidic cluster sorting protein 2)
- EDEM3 (ER degradation enhancing alpha-mannosidase like protein 3)
- AVL9 (AVL9 cell migration associated)
- ALG10B (ALG10 alpha-1,2-glucosyltransferase B)

Weak evidence from HITS-CLIP, PMID 23706177 (1):
- ZNF738 (zinc finger protein 738)

Weak evidence from HITS-CLIP, PMID 23824327 (11):
CYTIP, ELP2, ENTPD5, GPM6B, HORMAD2, MDN1, MFSD6, POU3F1, TLL1, UTP15, ZNF629

Weak evidence from HITS-CLIP, PMID 27418678 (1):
NSL1

Weak evidence from Immunoblot, PMID 26112171 (1):
- FOS (Fos proto-oncogene, AP-1 transcription factor subunit)

Weak evidence from Immunohistochemistry, qRT-PCR, PMID 28454266 (1):
LIN52

Weak evidence from Microarray, PMID 18057241 (34):
OLFML2A, IFI44L, MTUS2, IFIT1, SYT12, STON2, IFITM3, RSAD2, CCR9, OSBPL1A, SAMD9L, IFI44, IFIT3, RGS13, ISG15, C1orf21, MX2, LINC00304, SPATS2L, BCL2A1, IFIT5, HSPA1A, EPSTI1, ITGBL1, ITGB2,
PPP1R1C, SNTG2, OASL, GIMAP4, TRIM22, IFITM1, IFI27, NMI, IRF7

Weak evidence from Microarray, qRT-PCR, PMID 22815788 (6):
CCDC6 IL1RAP IL36R MYO6 S100A12 ZNF117

Weak evidence from PAR-CLIP, PMID 20371350 (6):
- SERBP1 (SERPINE1 mRNA binding protein 1)
- BTN2A2 (butyrophilin subfamily 2 member A2)
- FANCF (FA complementation group F)
- LBR (lamin B receptor)
- LSM4 (LSM4 homolog, U6 small nuclear RNA and mRNA degradation associated)
- SERTAD2 (SERTA domain containing 2)

Weak evidence from PAR-CLIP, PMID 21572407 (11):
- DECR1 (2,4-dienoyl-CoA reductase 1)
- MOSMO (modulator of smoothened)
- TMEM101 (transmembrane protein 101)
- TMEM167A (transmembrane protein 167A)
- ZNF260 (zinc finger protein 260)
- AKAP8 (A-kinase anchoring protein 8)
- CCDC83 (coiled-coil domain containing 83)
- PMAIP1 (phorbol-12-myristate-13-acetate-induced protein 1)
- ATP13A3 (ATPase 13A3)
- ARL8A (ARF like GTPase 8A)
- RUFY2 (RUN and FYVE domain containing 2)

Weak evidence from PAR-CLIP, PMID 22012620 (3):
ZNF292, PLEKHG5, USP48

Weak evidence from PAR-CLIP, PMID 22100165 (9):
ACTBL2, ESD, LIMD2, MKRN2, PARD6B, SERPINA4, SFRP1, ST6GAL2, TMT1A

Weak evidence from PAR-CLIP, PMID 22291592 (1):
CD300LB

Weak evidence from PAR-CLIP, PMID 23446348 (2):
- PPWD1 (peptidylprolyl isomerase domain and WD repeat containing 1)
- TLCD5 (TLC domain containing 5)

Weak evidence from PAR-CLIP, PMID 23592263 (16):
- ATG9A (autophagy related 9A)
- BCL7B (BAF chromatin remodeling complex subunit BCL7B)
- COPA (coat protein complex I subunit alpha)
- GRAP2 (GRB2 related adaptor protein 2)
- GXYLT2 (glucoside xylosyltransferase 2)
- HAAO (3-hydroxyanthranilate 3,4-dioxygenase)
- KCTD15 (potassium channel tetramerization domain containing 15)
- MICAL2 (microtubule associated monooxygenase, calponin and LIM domain containing 2)
- NACC1 (nucleus accumbens associated 1)
- PPP1R11 (protein phosphatase 1 regulatory inhibitor subunit 11)
- RAB2B (RAB2B, member RAS oncogene family)
- RHOBTB3 (Rho related BTB domain containing 3)
- SHCBP1 (SHC binding and spindle associated 1)
- SRPRB (SRP receptor subunit beta)
- TMEM214 (transmembrane protein 214)
- TMPRSS5 (transmembrane serine protease 5)

Weak evidence from PAR-CLIP, PMID 24398324 (2):
- SQSTM1 (sequestosome 1)
- MBD4 (methyl-CpG binding domain 4, DNA glycosylase)

Weak evidence from PAR-CLIP, PMID 26701625 (4):
BRWD1, KDM6B, MPP2, WSB2

Weak evidence from PAR-CLIP, PMID 27292025 (3):
- GPRIN2 (G protein regulated inducer of neurite outgrowth 2)
- MAN1C1 (mannosidase alpha class 1C member 1)
- SLC10A3 (solute carrier family 10 member 3)

Weak evidence from qRT-PCR, PMID 20110513 (2):
- BGLAP (bone gamma-carboxyglutamate protein)
- SPP1 (secreted phosphoprotein 1)

Weak evidence from qRT-PCR, PMID 25445498 (1):
ROBO1

Weak evidence from qRT-PCR, PMID 28202285 (1):
KDM2B
